Serine/threonine-protein phosphatase 2A complex, B56 epsilon variant
Organism: Homo sapiens
Complex Portal accession: CPX-26565
Assembly: Heterotrimer

Serine/threonine protein phosphatase complex with a central rle in maintaining cellular homeostasis. PP2A-B56 has been associated with maintenance of sister chromatid cohesion, regulation of kinetochore-microtubule attachment and with chromosome biorientation.

Properties: PP2A enzymes consist of heterotrimeric phosphatases comprise an elongated scaffolding “A” subunit, a catalytic “C” subunit, and a substrate-determining regulatory “B” subunit. The C subunit anchors at the C-terminal region of the A subunit, with its carboxyl-terminus sandwiched between the A and B subunits. The B subunit interacts with the N-terminal region of the A subunit.

Gene Ontology: protein serine/threonine phosphatase activity (GO:0004722); protein phosphatase type 2A complex (GO:0000159)

Components:
1. PPP2R1A (Serine/threonine-protein phosphatase 2A 65 kDa regulatory subunit A alpha isoform, UniProt P30153), 1 copy
2. PPP2CA (Serine/threonine-protein phosphatase 2A catalytic subunit alpha isoform, UniProt P67775), 1 copy
3. PPP2R5E (Serine/threonine-protein phosphatase 2A 56 kDa regulatory subunit epsilon isoform, UniProt Q16537), 1 copy

EC: 3.1.3.16
Rhea reactions: RHEA:47004, RHEA:20629
Reactome: R-HSA-196206
Evidence: physical interaction evidence used in manual assertion (ECO:0000353); wwpdb:8UWB
References: PMID 38150499